Curated chemical-gene interactions, Comparative Toxicogenomics Database
Organism: Bos taurus

Effects on cell and tissue processes:
- [the compound co-treated with adenosine diphosphate-ferric chelate] results in increased membrane lipid catabolic process, in Submitochondrial Particles (PMID 7774132)

Compound: NADP (MeSH D009249)
